Complex: NMI-RRN3 complex
Species: Homo sapiens
Database: CORUM
Functions: rRNA transcription
Purification: coimmunoprecipitation
Reference: PMID 15558034

Subunits (2):
- RRN3 (RNA polymerase I transcription factor RRN3): RNA polymerase I-specific transcription initiation factor RRN3
- NMI (N-myc and STAT interactor): N-myc-interactor
